Pollen, corolla
Nicotiana attenuata, GreenCells

Tissue: corolla

Published markers (6):
- LOC109213020 (pectin acetylesterase 7-like):  -
- LOC109205804 (pollen-specific leucine-rich repeat extensin-like protein 3):  -
- LOC109238166 (major pollen allergen Ole e 6-like):  -
- LOC109226628 (pollen-specific leucine-rich repeat extensin-like protein 1):  -
- LOC109229182 (anther-specific protein LAT52-like):  -
- LOC109223326 (glucan endo-1,3-beta-glucosidase 8-like):  -
